Herc1 mouse PMID:36635269
GO-CAM causal activity model. Organism: Mus musculus.
Gene products: Herc1

Steps, upstream to downstream:
1. activity of Herc1 [PMID 36635269]
   is causally upstream of or within step 2 (gene expression) [PMID 36635269]
2. gene expression
   occurs in: osteocyte [PMID 36635269]
3. activity of Herc1 [PMID 36635269]
   is causally upstream of or within step 4 (bone remodeling) [PMID 36635269]
4. bone remodeling
   occurs in: mesenchymal stem cell [PMID 36635269]
5. activity of Herc1 [PMID 36635269]
   is causally upstream of or within step 6 (gene expression) [PMID 36635269]
6. gene expression
   occurs in: mesenchymal stem cell [PMID 36635269]
7. activity of Herc1 [PMID 36635269]
   is causally upstream of or within bone mineralization [PMID 36635269]